CBX8: innate immunity interactions
Curated in InnateDB. Organism: Homo sapiens.

- BMI1 physically associates with CBX8 (physical association). coimmunoprecipitation, epithelial cell, prostate gland, PMID 24457600
- EED physically associates with CBX8 (physical association). anti bait coimmunoprecipitation, epithelial cell, prostate gland, PMID 24457600
- RNF2 (RING1B) physically associates with CBX8 (physical association). anti bait coimmunoprecipitation, epithelial cell, prostate gland, PMID 24457600